An enzyme

[Reaction]
  acetyl-CoA + D-alanine = CoA + (2R)-2-amino-4-oxopentanoate

[Reactions in KEGG]
  D-Alanine + Acetyl-CoA <=> 2-Amino-4-oxopentanoic acid + CoA (R00399)

[Substrates]
  acetyl-CoA; D-alanine

[Products]
  CoA; (2R)-2-amino-4-oxopentanoate

This enzyme is 2-amino-4-oxopentanoate thiolase.
EC 2.3.1.263
Class: Transferases > Acyltransferases > Transferring groups other than aminoacyl groups
Systematic name: acetyl-CoA:D-alanine acetyltransferase
Also called: AKPT; AKP thiolase; 2-amino-4-ketopentanoate thiolase

[Comment]
  A pyridoxal 5'-phosphate enzyme. The enzyme, characterized from the bacterium Clostridium sticklandii, is part of a degradation pathway of ornithine. It is specific for acetyl-CoA and D-alanine.

[Orthologs]
  2-amino-4-ketopentanoate thiolase beta subunit (ortB, K21400)
  2-amino-4-ketopentanoate thiolase alpha subunit (ortA, K21399)

[History]
  EC 2.3.1.263 created 2017

[References]
  Jeng IM et al. Ornithine degradation in Clostridium sticklandii; pyridoxal phosphate and coenzyme A dependent thiolytic cleavage of 2-amino-4-ketopentanoate to alanine and acetyl coenzyme A. Biochemistry 13:2898-903 (1974) PMID:4407783
  Fonknechten N et al. A conserved gene cluster rules anaerobic oxidative degradation of L-ornithine. J Bacteriol 191:3162-7 (2009) PMID:19251850
